Triosephosphate isomerase (tpiA, b3919, UniProt P0A858); also called TIM, Triose-phosphate isomerase

Organism: Escherichia coli K-12 MG1655
EC: 5.3.1.1
Location: Cytoplasm (Probable)
General function: Involved in catalytic activity
Specific function: D-glyceraldehyde 3-phosphate = glycerone phosphate

Reactions:
D-Glyceraldehyde 3-phosphate <=> Dihydroxyacetone phosphate

Pathways:
Carbon fixation in photosynthetic organisms (ec00710); Fructose and mannose metabolism (ec00051); Glycolysis / Gluconeogenesis (ec00010); Inositol phosphate metabolism (ec00562); Metabolic pathways (eco01100); Microbial metabolism in diverse environments (ec01120)

Metabolites:
D-Glyceraldehyde 3-phosphate; Dihydroxyacetone phosphate

Gene Ontology:
Function: catalytic activity; intramolecular oxidoreductase activity; intramolecular oxidoreductase activity, interconverting aldoses and ketoses; isomerase activity; triose-phosphate isomerase activity
Process: metabolic process

References:
PMID 9278503, PMID 16738553, PMID 9298646, PMID 8309937, PMID 15299515, PMID 6092857, PMID 8346018, PMID 9600841